Relations of Homo sapiens HMGN2P23 in Comparative Toxicogenomics Database, through Pathway Commons

HMGN2P23 is affected by cadmium dichloride [PMID 26472689].